Reaction: gamma-L-glutamyl-L-propargylglycine,2-oxoglutarate:oxygen oxidoreductase
KEGG reaction R12411

Equation
gamma-L-Glutamyl-L-propargylglycine + 2-Oxoglutarate + Oxygen <=> L-gamma-Glutamyl-(3R)-L-beta-ethynylserine + Succinate + CO2

Compounds
- Oxygen (C00007, O2)
- CO2 (C00011, CO2)
- 2-Oxoglutarate (C00026, C5H6O5)
- Succinate (C00042, C4H6O4)
- gamma-L-Glutamyl-L-propargylglycine (C22139, C10H14N2O5)
- L-gamma-Glutamyl-(3R)-L-beta-ethynylserine (C22140, C10H14N2O6)

Substrate-product pairs
- gamma-L-Glutamyl-L-propargylglycine / L-gamma-Glutamyl-(3R)-L-beta-ethynylserine (RC03541)

Pathways
- Biosynthesis of various other secondary metabolites (map00997)
- Metabolic pathways (map01100)
- Biosynthesis of secondary metabolites (map01110)

Modules
- Ethynylserine biosynthesis, lysine => ethynylserine (M00906)

Enzymes
- (EC 1.14.11.-)

Orthologs
- L-gamma-glutamyl-L-propargylglycine hydroxylase (besE, K23673)

Cross-references
- RHEA: 59903
